MIR193B (Homo sapiens): relations recorded in Comparative Toxicogenomics Database

MIR193B is affected by 1,2-dichloroethane [PMID 34560092]; 17beta-estradiol [PMID 24740835]; 2,3,7,8-tetrachlorodibenzodioxine [PMID 30096437]; Arsenic Trioxide [PMID 22072212]; Mercury [PMID 26252056]; benzo[a]pyrene [PMID 27901495]; beryllium sulfate [PMID 33197057]; bisphenol A [PMID 28238728, 32701268]; butanal [PMID 26079696]; doxorubicin [PMID 26842497]; ethanol [PMID 28545106]; hydrogen peroxide [PMID 26339600]; medroxyprogesterone acetate [PMID 22543862]; methamidophos [PMID 30602960]; paracetamol [PMID 25092309, 27397436, 28545106]; potassium bromate [PMID 30559759]; propanal [PMID 26079696]; sodium arsenite [PMID 24431212, 28972549]; triclocarban [PMID 24740835]; triclosan [PMID 24740835].